Reactions and enzymes of one metabolic pathway
- methanol-corrinoid protein Co-methyltransferase (EC 2.1.1.90): methanol + a [Co(I) methanol-specific corrinoid protein] = a [methyl-Co(III) methanol-specific corrinoid protein] + H2O
   note: natural substrates, protein
   ids: MetaCyc RXN-8095; BRENDA BR43930
- [methyl-Co(III) methanol-specific corrinoid protein]:coenzyme M methyltransferase (EC 2.1.1.246): a [methyl-Co(III) methanol-specific corrinoid protein] + CoM = methyl-CoM + a [Co(I) methanol-specific corrinoid protein]
   note: natural substrates, protein
   ids: MetaCyc RXN-8096; BRENDA BR50040
Gene names in square brackets are Swiss-Prot proteins with that EC number.

Pathway: methanogenesis from methanol (MetaCyc pathway; reactions matched in BKMS-react)